Enzyme: Transferred to 3.4.24.20
EC 3.4.99.32
Class: Hydrolases > Acting on peptide bonds (peptidases) > Endopeptidases of unknown catalytic mechanism (sub-subclass is currently empty)

Comment
  Transferred entry: Armillaria mellea neutral proteinase. Now EC 3.4.24.20, peptidyl-Lys metalloendopeptidase

History
  EC 3.4.99.32 created 1978, deleted 1992
